Text mining of the figure suggests these Homo sapiens genes: SQSTM1, OPTN, MAP1LC3B, MAPK3, MAPK1, MAP2K2, MTOR, RAF1, TJP1, LMNB1, ACIN1, TJP2, PRKCD, PPP1R10, ELF4, PLEC, PAK4, EGFR, RAB7A, TBC1D5

Caption: Molecular network analysis of the ERK/MAPK pathway and associated canonical pathways. Integrated molecular network of ERK/MAPK signaling, autophagy, and apoptotic execution pathways in non-treated (A) NT (SC3KO vs. WT) and MK-8353 treated groups (B) (MK: SC3KO vs. WT). Molecular network analysis was performed using Ingenuity Pathway Analysis (IPA®). Node color indicates relative expression (red: upregulated; green: downregulated), and edges represent curated molecular relationships from the IPA knowledgebase. Legend indicates the function of each protein and the interactions between them. Significant proteins are determined by Log2FC ≤ 1.5 and p ≤ 0.05. (C) Protein–protein interaction network of SCAMP3-regulated phosphoproteins within the ERK1/2 cascade (yellow) and autophagy (red) (NT: SC3KO vs. WT). The network was generated using the STRING 2024 database with a confidence cutoff of 0.400. Interactions with scores < 0.400 are included and labeled with their numerical confidence values. Predicted interactions with SCAMP3, EGFR, MAP1LC3B, and mTOR are also highlighted. Gene names displayed in the network correspond to the following proteins: ACIN1, apoptotic chromatin condensation inducer in the nucleus; ELF4, E74 like ETS transcription factor 4; LMNB1, Lamin-B1; MAP1LC3B, microtubule-associated protein 1 light chain 3 beta; MAP2K2, dual specificity mitogen-activated protein kinase kinase 2; MAPK1, mitogen-activated protein kinase 1; MAPK3, MAP kinase-activated protein kinase 3; mTOR, mammalian target of rapamycin; OPTN, optineurin; PAK4, serine/threonine-protein kinase PAK 4; PI4K2A, phosphatidylinositol 4-kinase type 2-alpha; PLEC, Plectin; PPP1R10, serine/threonine-protein phosphatase 1 regulatory subunit 10; PRKCD, Protein kinase C delta type; RAF1, RAF proto-oncogene serine/threonine-protein kinase: SQSTM1, Sequestosome-1; TBC1D5, TBC1 domain family member 5; TJP1, tight junction protein ZO-1, and TJP2, tight junction protein ZO-2. In IPA networks, an asterisk (*) next to a protein name means the node is representative for a group of molecules/isoforms/aliases, not just a single, unique protein
Paper: SCAMP3-Driven Regulation of ERK1/2 and Autophagy Phosphoproteomics Signatures in Triple-Negative Breast Cancer. Beatriz M. Morales-Cabán, et al. Int J Mol Sci. 2025 Oct;26(19). PMC12525412, F6
Pathway figure: Molecular network analysis of the ERK/MAPK pathway and associated canonical pathways
